Reaction: 4-oxohex-2-enedioate + H(+) = 2-(5-oxo-2,5-dihydrofuran-2-ylidene)acetate + H2O
Mass and charge balanced.

The same reaction in each source database:
- Rhea: 2-(5-oxo-2,5-dihydrofuran-2-ylidene)acetate + H2O = 4-oxohex-2-enedioate + H(+)

Names: carboxymethylenebutenolidase
EC numbers: 3.1.1.45 (carboxymethylenebutenolidase)
Source identifiers: Rhea 12372
MetaNetX MNXR165531
